A lipid-related gene of Arabidopsis thaliana (LIPID MAPS Proteome Database).

EC Number: 2.3.3.8
Summary: One of the three genes encoding subunit A of the trimeric enzyme ATP Citrate lyase
Catalytic Activity: ADP + phosphate + acetyl-CoA + oxaloacetate = ATP + citrate + CoA.
Function: ATP citrate-lyase is the primary enzyme responsible for the synthesis of cytosolic acetyl-CoA, used for the elongation of fatty acids and biosynthesis of isoprenoids, flavonoids and malonated derivatives. May supply substrate to the cytosolic acetyl-CoA carboxylase, which generates the malonyl-CoA used for the synthesis of a multitude of compounds, including very long chain fatty acids and flavonoids. Required for normal growth and development and elongation of C18 fatty acids to C20 to C24 fatty acids in seeds. In contrast to all known animal ACL enzymes having a homomeric structure, plant ACLs are composed of alpha and beta chains (By similarity). {ECO:0000250}.
Similarity: Belongs to the succinate/malate CoA ligase beta subunit family. {ECO:0000305}.
Subcellular Location: Cytoplasm, cytosol {ECO:0000250}.
Subunit: Heterooctamer of 4 alpha and 4 beta chains. {ECO:0000250}.
KEGG pathways: Biosynthesis of secondary metabolites; Citrate cycle (TCA cycle); Metabolic pathways
Reactome pathways: ChREBP activates metabolic gene expression
GO function: ATP binding (IEA); ATP citrate synthase activity (ISS)
GO process: acetyl-CoA biosynthetic process (TAS); lipid metabolic process (IEA)
GO component: citrate lyase complex (ISS)
Domains: ATP-grasp fold, subdomain 2; ATP-grasp fold, succinyl-CoA synthetase-type; Succinyl-CoA synthetase-like

Together, these records describe ACLA-2, ATP-citrate lyase A-2 (Arabidopsis thaliana).